Compound: 2,2',4,4',5-Pentachlorodiphenyl ether
KEGG compound C11044
Also called: 1,2,4-Trichloro-5-(2,4-dichlorophenoxy)benzene

Properties:
Formula: C12H5Cl5O
Exact mass: 339.8783
Mol weight: 342.4325

Cross-references:
CAS: 60123-64-0
PubChem: 13227
NIKKAJI: J746.351K
